TYW3 (Homo sapiens): relations recorded in Comparative Toxicogenomics Database
This database curates links between chemicals and genes. Its gene-to-gene pairs are inferred by rule, often only because both genes are linked to the same chemical, so the cited papers may not show a direct effect.

TYW3 has its state changed by ABCC1 [PMID 12018890, 23052202, 26598702]; AQP9 [PMID 15336539, 16968895, 19100828, 23563754, 25953102, 26598702]; CSF3 [PMID 22940758, 26598702]; SLC2A1 [PMID 17064664, 26598702].
TYW3 is affected by 2,3,7,8-tetrachlorodibenzodioxine [PMID 20106945, 21632981]; Arsenic Trioxide [PMID 26598702]; FR900359 [PMID 37730182]; Resveratrol [PMID 23557933]; aflatoxin B1 [PMID 27153756]; all-trans-retinoic acid [PMID 33167477]; atrazine [PMID 22378314]; benzo[a]pyrene [PMID 27901495]; caffeine [PMID 35688186]; cyclosporin A [PMID 25562108]; dicrotophos [PMID 28302478]; doxorubicin [PMID 29803840]; hydralazine [PMID 17183730]; paracetamol [PMID 29067470, 33387578]; quercetin [PMID 21632981]; trichostatin A [PMID 28542535]; valproic acid [PMID 17183730, 25979313, 28001369].